MNXR169505: reaction in the MetaNetX namespace

Reaction: AH2 (MNXM1105763) + prostaglandin G3 (MNXM162703) = A (MNXM35) + prostaglandin H3 (MNXM739958) + H2O (WATER)
Not balanced or not checked.
Compounds:
- AH2 (MNXM1105763; chebi:17499), H4*, charge 0, SMILES [H][*]([H])([H])[H]
- prostaglandin G3 (MNXM162703; chebi:133133), C20H29O6, charge -1, SMILES CC/C=C\C[C@@H](/C=C/[C@@H]1[C@@H](C/C=C\CCCC(=O)[O-])[C@@H]2C[C@H]1OO2)OO
- A (MNXM35; chebi:13193), H4*, charge 0, SMILES [H][*]([H])([H])[H]
- prostaglandin H3 (MNXM739958; chebi:133134), C20H29O5, charge -1, SMILES CC/C=C\C[C@H](O)/C=C/[C@@H]1[C@@H](C/C=C\CCCC(=O)[O-])[C@@H]2C[C@H]1OO2
- H2O (WATER; mnx:WATER), H2O, charge 0, SMILES [H]O[H]

The same reaction in each source database:
- Rhea 50448: prostaglandin G3 + AH2 = prostaglandin H3 + A + H2O
